MNXR195722: reaction in the MetaNetX namespace

Reaction: caffeic acid = CO2 + 3,4-dihydroxystyrene
Mass and charge balanced.
Compounds:
- caffeic acid (MNXM1370996; chebi:36281), C9H8O4, charge 0, SMILES O=C(O)C=CC1=CC(O)=C(O)C=C1
- CO2 (MNXM13; chebi:16526), CO2, charge 0, SMILES O=C=O
- 3,4-dihydroxystyrene (MNXM9958; chebi:1390), C8H8O2, charge 0, SMILES C=CC1=CC=C(O)C(O)=C1
EC numbers: 4.1.1

The same reaction in each source database:
- SABIO-RK 12041: Caffeate = CO2 + 3,4-Dihydroxystyrene
